YNCM0035C (SGD:S000006519)
Organism: Saccharomyces cerevisiae S288C
Type: Gene Ontology causal activity model

Annotated activities:
- YNCM0035C acts in translational elongation [curator inference: PMID 9023104]
- YNCM0035C has triplet codon-amino acid adaptor activity [match to sequence model: PMID 9023104]
Other statements:
- YNCM0035C (located in cytosol) [curator inference: PMID 9023104]